bergamotene biosynthesis II

Organisms with evidence: Betula, Betula pubescens, Solanum habrochaites
Source: PlantCyc 17.0

Reactions in order:
1. prenyl pyrophosphate + 3-methylbut-3-en-1-yl pyrophosphate => pyrophosphate + (2Z,6Z)-farnesyl pyrophosphate (EC 2.5.1.92; RXN-10481)
   enzyme: Z,Z-farnesyl pyrophosphate synthase [Solanum habrochaites], encoded by zFPS; evidence: PMID 19155349. Note: A cDNA clone was isolated from the glandular trichomes of Wild tomato Solanum habrochaites. The cDNA encodes a protein that can catalyze the conversion of 3-methylbut-3-en-1-yl pyrophosphate and prenyl pyrophosphate into (2Z,6Z)-farnesyl pyrophosphate. This gene bears homology to kaurene synthases and co-segrgates with SBS (santalene and bergamotene synthase). It is specifically expressed in the trichomes.
2. (2Z,6Z)-farnesyl pyrophosphate => pyrophosphate + (+)-endo-β-bergamotene (EC 4.2.3.53; RXN-10483)
   enzyme: santalene and bergamontene synthase [Solanum habrochaites], encoded by SBS; evidence: PMID 19155349. Note: A cDNA clone was isolated from wild tomato Solanum habrochaites and the expressed in E.coli the recombinant protein was purified. The expressed protein was shown to be a terpene synthase acting specifically on (2Z,6Z)-farnesyl pyrophosphate to produce three major terpenes (-)-endo-α-bergamotene (+)-endo-β-bergamotene and santalene.
3. (2Z,6Z)-farnesyl pyrophosphate => pyrophosphate + (-)-endo-α-bergamotene (EC 4.2.3.54; RXN-10482)
   enzyme: santalene and bergamontene synthase [Solanum habrochaites], encoded by SBS; evidence: PMID 19155349. Note: A cDNA clone was isolated from wild tomato Solanum habrochaites and the expressed in E.coli the recombinant protein was purified. The expressed protein was shown to be a terpene synthase acting specifically on (2Z,6Z)-farnesyl pyrophosphate to produce three major terpenes (-)-endo-α-bergamotene (+)-endo-β-bergamotene and santalene.
   follows step 1

Genes (2): zFPS, SBS

Identifier: PWY-6244
Pathway class: Bergamotene Biosynthesis
Expected taxonomic range: Viridiplantae
References: PMID 19155349, 12371819, 11090225

Summary:
Bergamotenes are sesquiterpenoids that are components of volatile oils from a number of plants. They function as insect repellents in some plants, although they may also function as attractants for certain organisms. There are several isomers of bergamotene, including (-)-endo-α-bergamotene, (+)-endo-β-bergamotene, (-)-exo-α-bergamotene and (+)-exo-beta-bergamotene. (-)-exo-α-bergamotene and (+)-exo-beta-bergamotene have been identified as the active compounds of the sex attractant of male Melittobia digitata wasps [PMID 12371819]. In members of Solanaceae bergamotenes play a role in defense against insects [PMID 19155349]. The domesticated Solanum lycopersicum plant does not produce bergamotenes, but its wild relative Solanum habrochaites does [PMID 11090225]. Many plants have lost some of their inherent survival traits during domestication. This pathway depicts the steps of bergamotene biosynthesis in the wild tomato Solanum habrochaites. The enzyme santalene and bergamontene synthase, which is encoded by the SBS gene, acts specifically on (2Z,6Z)-farnesyl pyrophosphate to produce three major terpenes (-)-endo-α-bergamotene, (+)-endo-β-bergamotene and (+)-α-santalene [PMID 19155349]. These three compounds, along with their epoxy derivatives, have also been isolated from Birch bark Betula pubescens."
